Pathway: L-tryptophan biosynthesis
Organism: Cyanidium caldarium (Red alga)

Class: Amino-acid biosynthesis

Sub-pathway: L-tryptophan from chorismate
Step 1 of 5: Anthranilate synthase component 2, gene trpG, UniProt O19914, EC 4.1.3.27
  chorismate + L-glutamine = anthranilate + pyruvate + L-glutamate + H(+) [RHEA:21732]
  Location: Plastid, chloroplast
Step 5 of 5: Tryptophan synthase alpha chain, gene trpA, UniProt Q9TLW8, EC 4.2.1.20
  (1S,2R)-1-C-(indol-3-yl)glycerol 3-phosphate + L-serine = D-glyceraldehyde 3-phosphate + L-tryptophan + H2O [RHEA:10532]
  Location: Plastid, chloroplast
  Function: The alpha subunit is responsible for the aldol cleavage of indoleglycerol phosphate to indole and glyceraldehyde 3-phosphate.
  Evidence for the pathway: by sequence model
Step 5 of 5: Tryptophan synthase alpha chain, gene trpA, UniProt P34793, EC 4.2.1.20
  (1S,2R)-1-C-(indol-3-yl)glycerol 3-phosphate + L-serine = D-glyceraldehyde 3-phosphate + L-tryptophan + H2O [RHEA:10532]
  Location: Plastid, chloroplast
  Evidence for the pathway: by sequence model
